Aminoacyl-tRNA biosynthesis - Homo sapiens (human)
KEGG pathway hsa00970
Organism: Homo sapiens (human) (Eukaryotes > Animals > Mammals > Primates)
Class: Genetic Information Processing > Translation

[Reactions]
L-Tyrosine => L-Tyrosyl-tRNA(Tyr). ATP + L-Tyrosine + tRNA(Tyr) <=> AMP + Diphosphate + L-Tyrosyl-tRNA(Tyr) (R02918, EC 6.1.1.1). Catalysed by tyrosyl-tRNA synthetase: YARS2 (51067), YARS1 (8565).
L-Alanine => L-Alanyl-tRNA. ATP + L-Alanine + tRNA(Ala) <=> AMP + Diphosphate + L-Alanyl-tRNA (R03038, EC 6.1.1.7). Catalysed by alanyl-tRNA synthetase: AARS1 (16), AARS2 (57505).
L-Arginine => L-Arginyl-tRNA(Arg). ATP + L-Arginine + tRNA(Arg) <=> AMP + Diphosphate + L-Arginyl-tRNA(Arg) (R03646, EC 6.1.1.19). Catalysed by arginyl-tRNA synthetase: RARS2 (57038), RARS1 (5917).
L-Asparagine => L-Asparaginyl-tRNA(Asn). ATP + L-Asparagine + tRNA(Asn) <=> AMP + Diphosphate + L-Asparaginyl-tRNA(Asn) (R03648, EC 6.1.1.22). Catalysed by asparaginyl-tRNA synthetase: NARS1 (4677), NARS2 (79731).
L-Asparaginyl-tRNA(Asn) => L-Aspartyl-tRNA(Asn). L-Asparaginyl-tRNA(Asn) + L-Glutamate + Orthophosphate + ADP <=> L-Aspartyl-tRNA(Asn) + L-Glutamine + ATP + H2O (R04212, EC 6.3.5.6). Catalysed by aspartyl-tRNA(Asn)/glutamyl-tRNA(Gln) amidotransferase subunit A: QRSL1 (55278); aspartyl-tRNA(Asn)/glutamyl-tRNA(Gln) amidotransferase subunit B: GATB (5188); aspartyl-tRNA(Asn)/glutamyl-tRNA(Gln) amidotransferase subunit C: GATC (283459).
L-Cysteine => L-Cysteinyl-tRNA(Cys). ATP + L-Cysteine + tRNA(Cys) <=> AMP + Diphosphate + L-Cysteinyl-tRNA(Cys) (R03650, EC 6.1.1.16). Catalysed by cysteinyl-tRNA synthetase: CARS2 (79587), CARS1 (833).
L-Glutamine => Glutaminyl-tRNA. ATP + L-Glutamine + tRNA(Gln) <=> AMP + Diphosphate + Glutaminyl-tRNA (R03652, EC 6.1.1.18). Catalysed by glutaminyl-tRNA synthetase: QARS1 (5859).
Glutaminyl-tRNA => L-Glutamyl-tRNA(Gln). Glutaminyl-tRNA + L-Glutamate + Orthophosphate + ADP <=> L-Glutamyl-tRNA(Gln) + L-Glutamine + ATP + H2O (R03905, EC 6.3.5.7). Catalysed by aspartyl-tRNA(Asn)/glutamyl-tRNA(Gln) amidotransferase subunit A: QRSL1; aspartyl-tRNA(Asn)/glutamyl-tRNA(Gln) amidotransferase subunit B: GATB; aspartyl-tRNA(Asn)/glutamyl-tRNA(Gln) amidotransferase subunit C: GATC.
Glycine => Glycyl-tRNA(Gly). ATP + Glycine + tRNA(Gly) <=> AMP + Diphosphate + Glycyl-tRNA(Gly) (R03654, EC 6.1.1.14). Catalysed by glycyl-tRNA synthetase: GARS1 (2617).
L-Histidine => L-Histidyl-tRNA(His). ATP + L-Histidine + tRNA(His) <=> AMP + Diphosphate + L-Histidyl-tRNA(His) (R03655, EC 6.1.1.21). Catalysed by histidyl-tRNA synthetase: HARS2 (23438), HARS1 (3035).
L-Isoleucine => L-Isoleucyl-tRNA(Ile). ATP + L-Isoleucine + tRNA(Ile) <=> AMP + Diphosphate + L-Isoleucyl-tRNA(Ile) (R03656, EC 6.1.1.5). Catalysed by isoleucyl-tRNA synthetase: IARS1 (3376), IARS2 (55699).
L-Leucine => L-Leucyl-tRNA. ATP + L-Leucine + tRNA(Leu) <=> AMP + Diphosphate + L-Leucyl-tRNA (R03657, EC 6.1.1.4). Catalysed by leucyl-tRNA synthetase: LARS2 (23395), LARS1 (51520).
L-Lysine => L-Lysyl-tRNA. ATP + L-Lysine + tRNA(Lys) <=> AMP + Diphosphate + L-Lysyl-tRNA (R03658, EC 6.1.1.6). Catalysed by lysyl-tRNA synthetase, class II: KARS1 (3735).
L-Methionine => L-Methionyl-tRNA. ATP + L-Methionine + tRNA(Met) <=> AMP + Diphosphate + L-Methionyl-tRNA (R03659, EC 6.1.1.10). Catalysed by methionyl-tRNA synthetase: MARS1 (4141), MARS2 (92935).
L-Methionyl-tRNA + 10-Formyltetrahydrofolate <=> Tetrahydrofolate + N-Formylmethionyl-tRNA (R03940, EC 2.1.2.9). Catalysed by methionyl-tRNA formyltransferase: MTFMT (123263).
L-Phenylalanine => L-Phenylalanyl-tRNA(Phe). ATP + L-Phenylalanine + tRNA(Phe) <=> AMP + Diphosphate + L-Phenylalanyl-tRNA(Phe) (R03660, EC 6.1.1.20). Catalysed by phenylalanyl-tRNA synthetase alpha chain: FARS2 (10667), FARSA (2193); phenylalanyl-tRNA synthetase beta chain: FARSB (10056).
L-Proline => L-Prolyl-tRNA(Pro). ATP + L-Proline + tRNA(Pro) <=> AMP + Diphosphate + L-Prolyl-tRNA(Pro) (R03661, EC 6.1.1.15). Catalysed by prolyl-tRNA synthetase: PARS2 (25973); bifunctional glutamyl/prolyl-tRNA synthetase: EPRS1 (2058).
L-Serine => L-Seryl-tRNA(Ser). ATP + L-Serine + tRNA(Ser) <=> AMP + Diphosphate + L-Seryl-tRNA(Ser) (R03662, EC 6.1.1.11). Catalysed by seryl-tRNA synthetase: SARS2 (54938), SARS1 (6301).
L-Threonine => L-Threonyl-tRNA(Thr). ATP + L-Threonine + tRNA(Thr) <=> AMP + Diphosphate + L-Threonyl-tRNA(Thr) (R03663, EC 6.1.1.3). Catalysed by threonyl-tRNA synthetase: TARS3 (123283), TARS1 (6897), TARS2 (80222).
L-Tryptophan => L-Tryptophanyl-tRNA(Trp). ATP + L-Tryptophan + tRNA(Trp) <=> AMP + Diphosphate + L-Tryptophanyl-tRNA(Trp) (R03664, EC 6.1.1.2). Catalysed by tryptophanyl-tRNA synthetase: WARS2 (10352), WARS1 (7453).
L-Valine => L-Valyl-tRNA(Val). ATP + L-Valine + tRNA(Val) <=> AMP + Diphosphate + L-Valyl-tRNA(Val) (R03665, EC 6.1.1.9). Catalysed by valyl-tRNA synthetase: VARS2 (57176), VARS1 (7407).
L-Aspartate => L-Aspartyl-tRNA(Asp). tRNA(Asp) + L-Aspartate + ATP <=> L-Aspartyl-tRNA(Asp) + Diphosphate + AMP (R05577, EC 6.1.1.12). Catalysed by aspartyl-tRNA synthetase: DARS1 (1615), DARS2 (55157).
L-Glutamate => L-Glutamyl-tRNA(Glu). tRNA(Glu) + L-Glutamate + ATP <=> L-Glutamyl-tRNA(Glu) + Diphosphate + AMP (R05578, EC 6.1.1.17). Catalysed by glutamyl-tRNA synthetase: EARS2 (124454); bifunctional glutamyl/prolyl-tRNA synthetase: EPRS1.
L-Serine => L-Seryl-tRNA(Sec). ATP + L-Serine + tRNA(Sec) <=> AMP + Diphosphate + L-Seryl-tRNA(Sec) (R08218, EC 6.1.1.11). Catalysed by seryl-tRNA synthetase: SARS2, SARS1.
L-Seryl-tRNA(Sec) => O-Phosphoseryl-tRNA(Sec). L-Seryl-tRNA(Sec) + ATP <=> O-Phosphoseryl-tRNA(Sec) + ADP (R08223, EC 2.7.1.164). Catalysed by O-phosphoseryl-tRNA(Sec) kinase: PSTK (118672).
O-Phosphoseryl-tRNA(Sec) => L-Selenocysteinyl-tRNA(Sec). O-Phosphoseryl-tRNA(Sec) + Selenophosphoric acid + H2O <=> L-Selenocysteinyl-tRNA(Sec) + 2 Orthophosphate (R08224, EC 2.9.1.2). Catalysed by O-phospho-L-seryl-tRNASec:L-selenocysteinyl-tRNA synthase: SEPSECS (51091).

[Other genes on the map]
TRY-GTA7-1 (100009601): tRNA-Tyr [K14236]
TRY-GTA5-4 (100009602): tRNA-Tyr [K14236]
TRA-AGC11-1 (100009603): tRNA-Ala [K14218]
TRA-AGC8-1 (100009604): tRNA-Ala [K14218]
TRF-GAA2-1 (100009605): tRNA-Phe [K14231]
TRF-GAA1-4 (100009606): tRNA-Phe [K14231]
TRH-GTG1-6 (100009607): tRNA-His [K14226]
TRK-TTT3-4 (100049613): tRNA-Lys [K14229]
TRV-CAC1-5 (100049614): tRNA-Val [K14237]
TRG-GCC2-4 (100188985): tRNA-Gly [K14225]
TRH-GTG1-7 (100188986): tRNA-His [K14226]
TRH-GTG1-5 (100188987): tRNA-His [K14226]
TRH-GTG1-8 (100188988): tRNA-His [K14226]
TRV-AAC1-2 (100188990): tRNA-Val [K14237]
TRH-GTG1-1 (100188991): tRNA-His [K14226]
TRV-AAC2-1 (100188992): tRNA-Val [K14237]
TRV-TAC1-1 (100188993): tRNA-Val [K14237]
TRK-CTT6-1 (100188995): tRNA-Lys [K14229]
TRG-TCC4-1 (100188997): tRNA-Gly [K14225]
TRQ-CTG7-1 (100188998): tRNA-Gln [K14223]
TRY-GTA5-5 (100189001): tRNA-Tyr [K14236]
100189002
TRL-CAA6-1 (100189003): tRNA-Leu [K14228]
TRL-AAG1-3 (100189004): tRNA-Leu [K14228]
TRN-GTT2-1 (100189005): tRNA-Asn [K14220]
TRT-AGT1-3 (100189006): tRNA-Thr [K14234]
TRC-GCA11-1 (100189008): tRNA-Cys [K14222]
TRL-CAG1-2 (100189009): tRNA-Leu [K14228]
TRG-TCC2-6 (100189011): tRNA-Gly [K14225]
TRR-TCT5-1 (100189012): tRNA-Arg [K14219]
TRK-CTT1-2 (100189013): tRNA-Lys [K14229]
TRV-AAC5-1 (100189014): tRNA-Val [K14237]
TRX-CAT1-1 (100189015): tRNA-Met [K14230]
TRE-CTC1-5 (100189017): tRNA-Glu [K14224]
TRL-CAG1-6 (100189018): tRNA-Leu [K14228]
TRP-AGG2-1 (100189019): tRNA-Pro [K14232]
TRP-AGG1-1 (100189020): tRNA-Pro [K14232]
TRA-CGC3-1 (100189021): tRNA-Ala [K14218]
TRY-GTA2-1 (100189022): tRNA-Tyr [K14236]
TRE-CTC1-6 (100189024): tRNA-Glu [K14224]
TRI-TAT2-2 (100189028): tRNA-Ile [K14227]
TRC-GCA22-1 (100189029): tRNA-Cys [K14222]
TRE-TTC2-1 (100189030): tRNA-Glu [K14224]
TRL-TAG3-1 (100189032): tRNA-Leu [K14228]
TRA-CGC4-1 (100189033): tRNA-Ala [K14218]
TRR-TCG5-1 (100189034): tRNA-Arg [K14219]
TRT-CGT1-1 (100189035): tRNA-Thr [K14234]
TRN-GTT2-4 (100189036): tRNA-Asn [K14220]
TRS-CGA1-1 (100189037): tRNA-Ser [K14233]
TRL-CAA3-1 (100189038): tRNA-Leu [K14228]
TRG-TCC2-5 (100189039): tRNA-Gly [K14225]
TRX-CAT1-4 (100189040): tRNA-Met [K14230]
TRS-CGA2-1 (100189041): tRNA-Ser [K14233]
TRA-AGC6-1 (100189042): tRNA-Ala [K14218]
TRG-CCC5-1 (100189045): tRNA-Gly [K14225]
TRA-AGC4-1 (100189046): tRNA-Ala [K14218]
TRA-AGC5-1 (100189047): tRNA-Ala [K14218]
TRW-CCA3-2 (100189048): tRNA-Trp [K14235]
TRC-GCA18-1 (100189049): tRNA-Cys [K14222]
TRI-GAT1-2 (100189050): tRNA-Ile [K14227]
TRC-GCA2-2 (100189052): tRNA-Cys [K14222]
TRK-TTT4-1 (100189053): tRNA-Lys [K14229]
TRQ-CTG4-1 (100189056): tRNA-Gln [K14223]
TRN-GTT8-1 (100189059): tRNA-Asn [K14220]
TRA-AGC13-2 (100189060): tRNA-Ala [K14218]
TRK-CTT4-1 (100189062): tRNA-Lys [K14229]
TRE-TTC2-2 (100189063): tRNA-Glu [K14224]
TRG-TCC2-1 (100189064): tRNA-Gly [K14225]
TRH-GTG1-9 (100189065): tRNA-His [K14226]
TRA-TGC5-1 (100189066): tRNA-Ala [K14218]
TRL-TAA4-1 (100189067): tRNA-Leu [K14228]
TRS-AGA4-1 (100189070): tRNA-Ser [K14233]
TRI-AAT2-1 (100189071): tRNA-Ile [K14227]
TRP-AGG2-4 (100189072): tRNA-Pro [K14232]
TRQ-TTG3-3 (100189074): tRNA-Gln [K14223]
TRC-GCA12-1 (100189075): tRNA-Cys [K14222]
TRS-AGA2-2 (100189077): tRNA-Ser [K14233]
TRR-CCT1-1 (100189078): tRNA-Arg [K14219]
TRA-TGC6-1 (100189082): tRNA-Ala [K14218]
TRN-GTT2-3 (100189083): tRNA-Asn [K14220]
TRR-CCG1-2 (100189084): tRNA-Arg [K14219]
TRM-CAT7-1 (100189085): tRNA-Met [K14230]
TRP-TGG3-2 (100189088): tRNA-Pro [K14232]
TRL-CAG2-2 (100189089): tRNA-Leu [K14228]
TRC-GCA4-1 (100189090): tRNA-Cys [K14222]
TRE-CTC1-2 (100189091): tRNA-Glu [K14224]
TRA-AGC7-1 (100189092): tRNA-Ala [K14218]
TRA-AGC2-1 (100189093): tRNA-Ala [K14218]
TRX-CAT1-3 (100189094): tRNA-Met [K14230]
TRI-AAT8-1 (100189095): tRNA-Ile [K14227]
TRC-GCA3-1 (100189097): tRNA-Cys [K14222]
TRK-TTT8-1 (100189098): tRNA-Lys [K14229]
TRR-ACG2-3 (100189099): tRNA-Arg [K14219]
TRY-GTA5-2 (100189102): tRNA-Tyr [K14236]
TRR-ACG2-1 (100189103): tRNA-Arg [K14219]
TRC-GCA2-3 (100189105): tRNA-Cys [K14222]
TRA-AGC12-3 (100189106): tRNA-Ala [K14218]
TRK-CTT1-1 (100189107): tRNA-Lys [K14229]
TRR-TCT3-1 (100189109): tRNA-Arg [K14219]
TRK-CTT2-4 (100189110): tRNA-Lys [K14229]
TRM-CAT3-2 (100189111): tRNA-Met [K14230]
TRW-CCA3-3 (100189112): tRNA-Trp [K14235]
TRA-TGC2-1 (100189114): tRNA-Ala [K14218]
TRR-TCT3-2 (100189115): tRNA-Arg [K14219]
TRA-AGC15-1 (100189117): tRNA-Ala [K14218]
TRL-AAG4-1 (100189118): tRNA-Leu [K14228]
TRK-CTT3-1 (100189119): tRNA-Lys [K14229]
TRD-GTC2-5 (100189120): tRNA-Asp [K14221]
TRQ-CTG1-3 (100189121): tRNA-Gln [K14223]
TRK-TTT3-1 (100189122): tRNA-Lys [K14229]
TRW-CCA1-1 (100189123): tRNA-Trp [K14235]
TRP-CGG1-3 (100189124): tRNA-Pro [K14232]
TRK-TTT1-1 (100189125): tRNA-Lys [K14229]
TRN-GTT1-1 (100189126): tRNA-Asn [K14220]
TRN-GTT2-8 (100189127): tRNA-Asn [K14220]
TRA-AGC10-1 (100189128): tRNA-Ala [K14218]
TRL-CAG2-1 (100189130): tRNA-Leu [K14228]
TRI-TAT2-3 (100189131): tRNA-Ile [K14227]
TRI-GAT1-1 (100189132): tRNA-Ile [K14227]
TRR-TCT1-1 (100189133): tRNA-Arg [K14219]
TRD-GTC2-4 (100189134): tRNA-Asp [K14221]
TRM-CAT2-1 (100189135): tRNA-Met [K14230]
TRP-AGG2-7 (100189136): tRNA-Pro [K14232]
TRF-GAA1-1 (100189137): tRNA-Phe [K14231]
TRQ-TTG2-1 (100189138): tRNA-Gln [K14223]
TRL-CAG1-5 (100189139): tRNA-Leu [K14228]
TRQ-CTG3-2 (100189140): tRNA-Gln [K14223]
TRG-TCC2-3 (100189141): tRNA-Gly [K14225]
TRV-CAC8-1 (100189142): tRNA-Val [K14225]
TRT-AGT6-1 (100189143): tRNA-Thr [K14234]
TRC-GCA1-1 (100189144): tRNA-Cys [K14222]
TRF-GAA5-1 (100189145): tRNA-Phe [K14231]
TRC-GCA16-1 (100189146): tRNA-Cys [K14222]
TRA-TGC1-1 (100189149): tRNA-Ala [K14218]
TRL-TAG2-1 (100189151): tRNA-Leu [K14228]
TRS-CGA4-1 (100189152): tRNA-Ser [K14233]
TRI-AAT5-1 (100189153): tRNA-Ile [K14227]
TRC-GCA5-1 (100189155): tRNA-Cys [K14222]
TRA-AGC9-1 (100189156): tRNA-Ala [K14218]
TRS-GCT1-1 (100189157): tRNA-Ser [K14233]
TRD-GTC2-6 (100189158): tRNA-Asp [K14221]
TRS-GCT5-1 (100189159): tRNA-Ser [K14233]
TRG-GCC1-4 (100189160): tRNA-Gly [K14225]
TRV-AAC4-1 (100189161): tRNA-Val [K14237]
TRY-GTA3-1 (100189162): tRNA-Tyr [K14236]
TRG-GCC2-5 (100189163): tRNA-Gly [K14225]
TRL-TAA2-1 (100189164): tRNA-Leu [K14228]
TRR-TCT4-1 (100189166): tRNA-Arg [K14219]
TRR-ACG2-2 (100189167): tRNA-Arg [K14219]
TRR-CCT3-1 (100189168): tRNA-Arg [K14219]
TRL-AAG3-1 (100189169): tRNA-Leu [K14228]
TRF-GAA3-1 (100189170): tRNA-Phe [K14231]
TRW-CCA4-1 (100189171): tRNA-Trp [K14235]
TRP-CGG2-1 (100189172): tRNA-Pro [K14232]
TRR-CCG1-3 (100189173): tRNA-Arg [K14219]
TRH-GTG1-4 (100189174): tRNA-His [K14226]
TRN-GTT2-5 (100189176): tRNA-Asn [K14220]
TRC-GCA19-1 (100189177): tRNA-Cys [K14222]
TRV-AAC6-1 (100189178): tRNA-Val [K14218]
TRC-GCA6-1 (100189179): tRNA-Cys [K14222]
TRK-CTT9-1 (100189180): tRNA-Lys [K14229]
TRR-CCT2-1 (100189181): tRNA-Arg [K14219]
TRK-TTT6-1 (100189182): tRNA-Lys [K14229]
TRS-AGA2-6 (100189184): tRNA-Ser [K14233]
TRQ-TTG3-2 (100189185): tRNA-Gln [K14223]
TRT-AGT1-1 (100189187): tRNA-Thr [K14234]
TRG-TCC2-4 (100189188): tRNA-Gly [K14225]
TRQ-CTG1-2 (100189189): tRNA-Gln [K14223]
TRW-CCA5-1 (100189190): tRNA-Trp [K14235]
TRV-TAC1-2 (100189191): tRNA-Val [K14237]
TRN-GTT9-2 (100189193): tRNA-Asn [K14220]
TRC-GCA23-1 (100189194): tRNA-Cys [K14222]
TRN-GTT2-6 (100189195): tRNA-Asn [K14220]
TRC-GCA2-1 (100189197): tRNA-Cys [K14222]
TRK-CTT2-1 (100189198): tRNA-Lys [K14229]
TRL-CAA4-1 (100189199): tRNA-Leu [K14228]
TRD-GTC3-1 (100189200): tRNA-Asp [K14221]
TRM-CAT1-1 (100189201): tRNA-Met [K14230]
TRL-AAG2-2 (100189202): tRNA-Leu [K14228]
TRW-CCA2-1 (100189203): tRNA-Trp [K14235]
TRS-CGA3-1 (100189205): tRNA-Ser [K14233]
TRG-TCC3-1 (100189206): tRNA-Gly [K14225]
TRD-GTC1-1 (100189207): tRNA-Asp [K14221]
TRG-GCC2-2 (100189208): tRNA-Gly [K14225]
TRK-CTT5-1 (100189209): tRNA-Lys [K14229]
TRP-CGG1-1 (100189211): tRNA-Pro [K14232]
TRI-AAT3-1 (100189213): tRNA-Ile [K14227]
TRQ-CTG6-1 (100189214): tRNA-Gln [K14223]
TRM-CAT3-1 (100189216): tRNA-Met [K14230]
TRS-GCT6-1 (100189218): tRNA-Ser [K14233]
TRY-GTA6-1 (100189219): tRNA-Tyr [K14236]
TRP-CGG1-2 (100189221): tRNA-Pro [K14232]
TRT-AGT1-2 (100189222): tRNA-Thr [K14234]
TRP-AGG2-2 (100189223): tRNA-Pro [K14232]
TRP-TGG2-1 (100189224): tRNA-Pro [K14232]
TRS-GCT4-1 (100189225): tRNA-Ser [K14233]
TRM-CAT6-1 (100189226): tRNA-Met [K14230]
TRV-CAC1-6 (100189227): tRNA-Val [K14237]
TRV-CAC1-7 (100189228): tRNA-Val [K14237]
TRS-GCT4-2 (100189229): tRNA-Ser [K14233]
TRG-GCC1-3 (100189230): tRNA-Gly [K14225]
TRG-CCC2-1 (100189231): tRNA-Gly [K14225]
TRA-TGC3-2 (100189232): tRNA-Ala [K14218]
TRK-TTT3-3 (100189234): tRNA-Lys [K14229]
TRD-GTC2-2 (100189235): tRNA-Asp [K14221]
TRL-CAA1-2 (100189237): tRNA-Leu [K14228]
TRK-TTT5-1 (100189238): tRNA-Lys [K14229]
TRD-GTC2-8 (100189239): tRNA-Asp [K14221]
TRL-TAA3-1 (100189240): tRNA-Leu [K14228]
TRR-ACG1-3 (100189243): tRNA-Arg [K14219]
TRK-CTT8-1 (100189244): tRNA-Lys [K14229]
TRS-AGA2-4 (100189247): tRNA-Ser [K14233]
TRS-AGA2-5 (100189248): tRNA-Ser [K14233]
TRI-AAT1-1 (100189249): tRNA-Ile [K14227]
TRC-GCA9-1 (100189250): tRNA-Cys [K14222]
TRF-GAA1-5 (100189251): tRNA-Phe [K14231]
TRG-GCC1-2 (100189252): tRNA-Gly [K14225]
TRY-ATA1-1 (100189253): tRNA-Tyr [K14236]
TRF-GAA1-2 (100189254): tRNA-Phe [K14231]
TRX-CAT1-8 (100189255): tRNA-Met [K14230]
TRE-CTC1-4 (100189259): tRNA-Glu [K14224]
TRG-TCC2-2 (100189260): tRNA-Gly [K14225]
TRQ-CTG4-2 (100189261): tRNA-Gln [K14223]
TRF-GAA6-1 (100189262): tRNA-Phe [K14231]
TRT-TGT5-1 (100189263): tRNA-Thr [K14234]
TRR-TCG1-1 (100189264): tRNA-Arg [K14219]
TRI-TAT2-1 (100189265): tRNA-Ile [K14227]
TRC-GCA15-1 (100189267): tRNA-Cys [K14222]
TRQ-CTG2-1 (100189268): tRNA-Gln [K14223]
TRE-CTC1-7 (100189269): tRNA-Glu [K14224]
TRY-GTA1-1 (100189272): tRNA-Tyr [K14236]
TRL-AAG1-2 (100189273): tRNA-Leu [K14228]
TRG-GCC4-1 (100189274): tRNA-Gly [K14225]
TRI-AAT5-4 (100189275): tRNA-Ile [K14227]
TRP-AGG2-3 (100189276): tRNA-Pro [K14232]
TRG-CCC3-1 (100189277): tRNA-Gly [K14225]
TRS-TGA1-1 (100189279): tRNA-Ser [K14233]
TRA-TGC3-1 (100189280): tRNA-Ala [K14218]
TRP-TGG3-5 (100189281): tRNA-Pro [K14232]
TRK-CTT2-5 (100189282): tRNA-Lys [K14229]
TRV-TAC2-1 (100189283): tRNA-Val [K14237]
TRG-GCC1-5 (100189284): tRNA-Gly [K14225]
TRS-GCT3-1 (100189285): tRNA-Ser [K14233]
TRP-TGG1-1 (100189286): tRNA-Pro [K14232]
TRQ-CTG1-1 (100189287): tRNA-Gln [K14223]
TRL-CAG1-7 (100189288): tRNA-Leu [K14228]
TRC-GCA17-1 (100189289): tRNA-Cys [K14222]
TRD-GTC2-3 (100189290): tRNA-Asp [K14221]
TRL-AAG2-4 (100189291): tRNA-Leu [K14228]
TRD-GTC2-7 (100189292): tRNA-Asp [K14221]
TRF-GAA4-1 (100189293): tRNA-Phe [K14231]
TRK-TTT2-1 (100189294): tRNA-Lys [K14229]
TRA-AGC2-2 (100189295): tRNA-Ala [K14218]
TRP-AGG2-8 (100189296): tRNA-Pro [K14232]
TRX-CAT1-6 (100189297): tRNA-Met [K14230]
TRG-CCC1-2 (100189298): tRNA-Gly [K14225]
TRA-AGC3-1 (100189299): tRNA-Ala [K14218]
TRT-CGT5-1 (100189300): tRNA-Thr [K14234]
TRL-CAA2-1 (100189301): tRNA-Leu [K14228]
TRM-CAT5-1 (100189303): tRNA-Met [K14230]
TRC-GCA10-1 (100189305): tRNA-Cys [K14222]
TRF-GAA1-6 (100189306): tRNA-Phe [K14231]
TRH-GTG1-3 (100189307): tRNA-His [K14226]
TRA-CGC1-1 (100189308): tRNA-Ala [K14218]
TRI-AAT5-3 (100189310): tRNA-Ile [K14227]
TRL-TAA1-1 (100189313): tRNA-Leu [K14228]
TRG-GCC2-3 (100189314): tRNA-Gly [K14225]
TRX-CAT1-7 (100189315): tRNA-Met [K14230]
TRL-CAG1-3 (100189316): tRNA-Leu [K14228]
TRQ-CTG1-4 (100189317): tRNA-Gln [K14223]
TRV-AAC1-1 (100189318): tRNA-Val [K14237]
TRT-AGT2-1 (100189319): tRNA-Thr [K14234]
TRQ-TTG3-1 (100189321): tRNA-Gln [K14223]
TRN-GTT3-1 (100189323): tRNA-Asn [K14220]
TRI-TAT1-1 (100189324): tRNA-Ile [K14227]
TRV-CAC4-1 (100189326): tRNA-Val [K14237]
TRL-AAG2-1 (100189328): tRNA-Leu [K14228]
TRQ-CTG5-1 (100189329): tRNA-Gln [K14223]
TRS-GCT4-3 (100189331): tRNA-Ser [K14233]
TRK-TTT7-1 (100189332): tRNA-Lys [K14229]
TRE-TTC1-2 (100189333): tRNA-Glu [K14224]
TRH-GTG1-2 (100189334): tRNA-His [K14226]
TRP-TGG3-3 (100189335): tRNA-Pro [K14232]
TRI-AAT5-2 (100189336): tRNA-Ile [K14227]
TRY-GTA8-1 (100189337): tRNA-Tyr [K14236]
TRA-TGC4-1 (100189339): tRNA-Ala [K14218]
TRT-AGT2-2 (100189340): tRNA-Thr [K14234]
TRV-TAC3-1 (100189342): tRNA-Val [K14237]
TRD-GTC2-9 (100189343): tRNA-Asp [K14221]
TRT-TGT1-1 (100189344): tRNA-Thr [K14234]
TRX-CAT1-5 (100189345): tRNA-Met [K14230]
TRA-AGC1-1 (100189346): tRNA-Ala [K14218]
TRD-GTC2-10 (100189347): tRNA-Asp [K14221]
TRI-TAT3-1 (100189348): tRNA-Ile [K14227]
TRS-AGA1-1 (100189352): tRNA-Ser [K14233]
TRM-CAT4-2 (100189354): tRNA-Met [K14230]
TRC-GCA20-1 (100189355): tRNA-Cys [K14222]
TRC-GCA13-1 (100189357): tRNA-Cys [K14222]
TRA-AGC14-1 (100189358): tRNA-Ala [K14218]
TRC-GCA8-1 (100189359): tRNA-Cys [K14222]
TRT-CGT3-1 (100189360): tRNA-Thr [K14234]
TRL-AAG1-1 (100189362): tRNA-Leu [K14228]
TRV-CAC2-1 (100189363): tRNA-Val [K14237]
TRL-CAG1-4 (100189364): tRNA-Leu [K14228]
TRR-CCG1-1 (100189365): tRNA-Arg [K14219]
TRG-GCC1-1 (100189366): tRNA-Gly [K14225]
TRV-CAC6-1 (100189368): tRNA-Val [K14237]
TRA-AGC12-1 (100189369): tRNA-Ala [K14218]
TRR-TCG3-1 (100189371): tRNA-Arg [K14219]
TRI-AAT6-1 (100189372): tRNA-Ile [K14227]
TRV-CAC1-1 (100189373): tRNA-Val [K14237]
TRT-AGT4-1 (100189374): tRNA-Thr [K14234]
TRC-GCA21-1 (100189375): tRNA-Cys [K14222]
TRC-GCA9-3 (100189376): tRNA-Cys [K14222]
TRT-TGT2-1 (100189378): tRNA-Thr [K14234]
TRC-GCA9-4 (100189379): tRNA-Cys [K14222]
TRG-GCC2-1 (100189380): tRNA-Gly [K14225]
TRS-AGA2-1 (100189382): tRNA-Ser [K14233]
TRD-GTC2-11 (100189383): tRNA-Asp [K14221]
TRE-CTC1-1 (100189384): tRNA-Glu [K14224]
TRE-CTC1-3 (100189385): tRNA-Glu [K14224]
TRI-AAT5-5 (100189387): tRNA-Ile [K14227]
TRP-TGG3-4 (100189388): tRNA-Pro [K14232]
TRK-TTT9-1 (100189390): tRNA-Lys [K14229]
TRM-CAT4-1 (100189391): tRNA-Met [K14230]
TRI-AAT4-1 (100189393): tRNA-Ile [K14227]
TRL-CAG1-1 (100189394): tRNA-Leu [K14228]
TRA-CGC5-1 (100189395): tRNA-Ala [K14218]
TRR-ACG1-1 (100189396): tRNA-Arg [K14219]
TRA-AGC8-2 (100189398): tRNA-Ala [K14218]
TRK-CTT2-2 (100189399): tRNA-Lys [K14229]
TRA-CGC2-1 (100189400): tRNA-Ala [K14218]
TRI-AAT7-1 (100189401): tRNA-Ile [K14227]
TRN-GTT2-2 (100189402): tRNA-Asn [K14220]
TRY-GTA4-1 (100189405): tRNA-Tyr [K14236]
TRR-CCT4-1 (100189406): tRNA-Arg [K14219]
TRE-TTC4-2 (100189407): tRNA-Glu [K14224]
TRV-TAC4-1 (100189408): tRNA-Val [K14237]
TRE-CTC2-1 (100189409): tRNA-Glu [K14224]
TRR-TCG2-1 (100189410): tRNA-Arg [K14219]
TRD-GTC2-1 (100189412): tRNA-Asp [K14221]
TRC-GCA9-2 (100189413): tRNA-Cys [K14222]
TRC-GCA2-4 (100189414): tRNA-Cys [K14222]
TRF-GAA1-3 (100189415): tRNA-Phe [K14231]
TRV-CAC3-1 (100189416): tRNA-Val [K14237]
TRE-TTC1-1 (100189418): tRNA-Glu [K14224]
TRT-TGT4-1 (100189419): tRNA-Thr [K14234]
TRQ-TTG4-1 (100189422): tRNA-Gln [K14223]
TRY-GTA5-3 (100189424): tRNA-Tyr [K14236]
TRK-TTT3-2 (100189425): tRNA-Lys [K14229]
TRI-GAT1-3 (100189427): tRNA-Ile [K14227]
TRR-ACG2-4 (100189428): tRNA-Arg [K14219]
TRS-TGA3-1 (100189430): tRNA-Ser [K14233]
TRS-AGA5-1 (100189432): tRNA-Ser [K14222]
TRT-AGT3-1 (100189433): tRNA-Thr [K14234]
TRC-GCA14-1 (100189435): tRNA-Cys [K14222]
TRW-CCA3-1 (100189436): tRNA-Trp [K14235]
TRY-GTA5-1 (100189437): tRNA-Tyr [K14236]
TRT-AGT5-1 (100189438): tRNA-Thr [K14234]
TRV-CAC1-4 (100189541): tRNA-Val [K14237]
TRNAV-CAC (107985614): tRNA-Val [K14237]
TRNAV-CAC (107985615): tRNA-Val [K14225]
TRG-CCC6-1 (107985748): tRNA-Gly [K14225]
TRV-CAC5-1 (107985749): tRNA-Val [K14237]
TRN-GTT27-1 (107985750): tRNA-Asn [K14220]
TRN-GTT9-1 (107985751): tRNA-Asn [K14220]
TRN-GTT25-1 (107985752): tRNA-Asn [K14220]
TRN-GTT10-1 (107985754): tRNA-Asn [K14220]
TRQ-CTG3-1 (107985755): tRNA-Gln [K14223]
TRN-GTT24-1 (107985756): tRNA-Asn [K14220]
TRN-GTT5-1 (107985757): tRNA-Asn [K14220]
TRE-TTC4-1 (107985758): tRNA-Glu [K14224]
TRG-CCC4-1 (107985759): tRNA-Gly [K14225]
TRK-CTT7-1 (107985760): tRNA-Lys [K14229]
TRC-GCA7-1 (107985761): tRNA-Cys [K14222]
TRN-GTT7-1 (107985762): tRNA-Asn [K14220]
TRNAI-AAU (107986679): tRNA-Ile [K14227]
TRM-CAT5-2 (107986680): tRNA-Met [K14230]
TRM-CAT4-3 (107986682): tRNA-Met [K14230]
TRI-AAT7-2 (107986683): tRNA-Ile [K14227]
TRN-GTT26-1 (107987367): tRNA-Asn [K14220]
TRNAE-UUC (107987368): tRNA-Glu [K14224]
TRL-CAA1-1 (107987402): tRNA-Leu [K14228]
TRA-AGC14-2 (116485202): tRNA-Ala [K14218]
TRA-AGC24-1 (116485204): tRNA-Ala [K14218]
TRNAA-AGC (124901561): tRNA-Ala [K14218]
TRNAA-AGC (124901562): tRNA-Ala [K14218]
TRNAA-AGC (124901563): tRNA-Ala [K14218]
TRNAA-AGC (124901564): tRNA-Ala [K14218]
TRNAA-AGC (124901565): tRNA-Ala [K14218]
TRNAG-CCC (124905578): tRNA-Gly [K14225]
TRNAN-GUU (124905579): tRNA-Asn [K14220]
TRNAE-UUC (124905580): tRNA-Glu [K14224]
TRNAG-CCC (124905581): tRNA-Gly [K14225]
TRNAN-GUU (124905582): tRNA-Asn [K14220]
TRNAE-UUC (124905583): tRNA-Glu [K14224]
TRNAE-UUC (124905584): tRNA-Glu [K14224]
TRNAN-GUU (124905585): tRNA-Asn [K14220]
TRNAE-UUC (124905586): tRNA-Glu [K14224]
TRNAN-GUU (124905587): tRNA-Asn [K14220]
TRNAG-CCC (124905588): tRNA-Gly [K14225]
TRS-AGA2-3 (23437): tRNA-Ser [K14233]
TRS-TGA4-1 (23540): tRNA-Ser [K14233]
MT-TC (4511): tRNA-Cys [K14222]
MT-TA (4553): tRNA-Ala [K14218]
MT-TD (4555): tRNA-Asp [K14221]
MT-TE (4556): tRNA-Glu [K14224]
MT-TF (4558): tRNA-Phe [K14231]
MT-TG (4563): tRNA-Gly [K14225]
MT-TH (4564): tRNA-His [K14226]
MT-TI (4565): tRNA-Ile [K14227]
MT-TK (4566): tRNA-Lys [K14229]
MT-TL1 (4567): tRNA-Leu [K14228]
MT-TL2 (4568): tRNA-Leu [K14228]
MT-TM (4569): tRNA-Met [K14230]
MT-TN (4570): tRNA-Asn [K14220]
MT-TP (4571): tRNA-Pro [K14232]
MT-TQ (4572): tRNA-Gln [K14223]
MT-TR (4573): tRNA-Arg [K14219]
MT-TS1 (4574): tRNA-Ser [K14233]
MT-TS2 (4575): tRNA-Ser [K14233]
MT-TT (4576): tRNA-Thr [K14234]
MT-TV (4577): tRNA-Val [K14237]
MT-TW (4578): tRNA-Trp [K14235]
MT-TY (4579): tRNA-Tyr [K14236]
TRG-CCC2-2 (64717): tRNA-Gly [K14225]
TRA-TGC7-1 (7154): tRNA-Ala [K14218]
TRE-TTC3-1 (7193): tRNA-Glu [K14224]
TRG-CCC1-1 (7195): tRNA-Gly [K14225]
TRG-GCC2-6 (7196): tRNA-Gly [K14225]
TRG-TCC1-1 (7197): tRNA-Gly [K14225]
TRG-GCC3-1 (7198): tRNA-Gly [K14225]
TRI-AAT9-1 (7202): tRNA-Ile [K14227]
TRK-TTT3-5 (7206): tRNA-Lys [K14229]
TRL-AAG2-3 (7207): tRNA-Leu [K14228]
TRL-TAG1-1 (7208): tRNA-Leu [K14228]
TRX-CAT1-2 (7210): tRNA-Met [K14230]
TRN-GTT2-7 (7214): tRNA-Asn [K14220]
TRP-AGG2-5 (7217): tRNA-Pro [K14232]
TRP-AGG2-6 (7218): tRNA-Pro [K14232]
TRP-TGG3-1 (7219): tRNA-Pro [K14232]
TRQ-CTG1-5 (7228): tRNA-Gln [K14223]
TRQ-TTG1-1 (7229): tRNA-Gln [K14223]
TRR-TCT2-1 (7230): tRNA-Arg [K14219]
TRR-ACG1-2 (7231): tRNA-Arg [K14219]
TRR-TCG4-1 (7232): tRNA-Arg [K14219]
TRR-CCG2-1 (7233): tRNA-Arg [K14219]
TRU-TCA1-1 (7234): tRNA-Sec [K14238]
TRU-TCA2-1 (7235): tRNA-Sec [K14238]
TRT-TGT6-1 (7236): tRNA-Thr [K14234]
TRT-TGT3-1 (7237): tRNA-Thr [K14234]
TRV-AAC1-4 (7239): tRNA-Val [K14237]
TRV-CAC1-2 (7240): tRNA-Val [K14237]
TRV-AAC1-3 (7241): tRNA-Val [K14237]
TRS-AGA3-1 (790951): tRNA-Ser [K14233]
TRK-CTT2-3 (790966): tRNA-Lys [K14229]
TRN-GTT4-1 (791226): tRNA-Asn [K14220]
TRN-GTT6-1 (791227): tRNA-Asn [K14220]
TRV-AAC1-5 (791230): tRNA-Val [K14237]
TRV-AAC3-1 (791231): tRNA-Val [K14237]
TRV-CAC1-3 (791232): tRNA-Val [K14237]
TRS-TGA2-1 (94017): tRNA-Ser [K14233]

[Compounds on the reference map, across all species]
L-Glutamate; Glycine; L-Alanine; L-Lysine; L-Aspartate; L-Arginine; L-Glutamine; L-Serine; L-Methionine; L-Tryptophan; L-Phenylalanine; L-Tyrosine; L-Cysteine; Tetrahydrofolate; L-Leucine; L-Histidine; L-Proline; L-Asparagine; L-Valine; L-Threonine; 10-Formyltetrahydrofolate; L-Isoleucine; L-Alanyl-tRNA; O-Phospho-L-serine; L-Lysyl-tRNA; L-Leucyl-tRNA; L-Arginyl-tRNA(Arg); Glutaminyl-tRNA; Glycyl-tRNA(Gly); L-Methionyl-tRNA; L-Seryl-tRNA(Ser); L-Valyl-tRNA(Val); L-Prolyl-tRNA(Pro); L-Tyrosyl-tRNA(Tyr); L-Aspartyl-tRNA(Asp); L-Glutamyl-tRNA(Glu); L-Histidyl-tRNA(His); L-Threonyl-tRNA(Thr); L-Cysteinyl-tRNA(Cys); L-Isoleucyl-tRNA(Ile); N-Formylmethionyl-tRNA; L-Asparaginyl-tRNA(Asn); L-Phenylalanyl-tRNA(Phe); L-Tryptophanyl-tRNA(Trp); L-Glutamyl-tRNA(Gln); L-Aspartyl-tRNA(Asn); L-Seryl-tRNA(Sec); L-Selenocysteinyl-tRNA(Sec); L-Pyrrolysine; O-Phosphoseryl-tRNA(Sec); O-Phosphoseryl-tRNA(Cys); L-Pyrrolysyl-tRNA(Pyl)

[Drugs]
Efzofitimod (INN); Bersiporocin (USAN/INN); Bersiporocin hydrochloride (USAN)

[Related pathways]
Alanine, aspartate and glutamate metabolism; Glycine, serine and threonine metabolism; Cysteine and methionine metabolism; Valine, leucine and isoleucine biosynthesis; Arginine and proline metabolism; Histidine metabolism; Tryptophan metabolism; Phenylalanine, tyrosine and tryptophan biosynthesis

[References]
Sheppard K et al. From one amino acid to another: tRNA-dependent amino acid biosynthesis. Nucleic Acids Res 36:1813-25 (2008) doi:10.1093/nar/gkn015
Polycarpo C et al. An aminoacyl-tRNA synthetase that specifically activates pyrrolysine. Proc Natl Acad Sci U S A 101:12450-4 (2004) doi:10.1073/pnas.0405362101
